Reaction: H2O + Coniferin <-> D-Glucose + Coniferyl alcohol (SABIO-RK)

Arabidopsis thaliana: beta-glucosidase (EC 3.2.1.21), BGLU45 (O80689). Source: Arabidopsis thaliana beta-Glucosidases BGLU45 and BGLU46 hydrolyse monolignol glucosides (PMID 16814332).
  Coniferin + H2O => Coniferyl alcohol + D-Glucose; tissue shoot; recombinant; pH 5.5, 30 °C; concentration(Coniferin) 0 to 0.01 M, Km(Coniferin) 0.007 M, specific enz. activity 6.264e-05 katal g^-1
Arabidopsis thaliana: beta-glucosidase (EC 3.2.1.21), BGLU46 (O80690). Source: Arabidopsis thaliana beta-Glucosidases BGLU45 and BGLU46 hydrolyse monolignol glucosides (PMID 16814332).
  Coniferin + H2O => Coniferyl alcohol + D-Glucose; tissue shoot
  values for wildtype BGLU45, pH 5.5, 30.0 °C: Km(Coniferin) 0.007 M